Holin VII Superfamily (Transporter Classification Database)

Reddy, B.L. and M.H. Saier, Jr. (2013). Topological and phylogenetic analyses of bacterial holin families and superfamilies. Biochim. Biophys. Acta. 1828: 2654-2671.
1.E.36 - The Mycobacterial 2 TMS Phage Holin (M2 Hol) Family